TPSD1 (Homo sapiens): relations recorded in Comparative Toxicogenomics Database
Gene-to-gene relations here were derived automatically, often by joining two papers through a shared chemical. They need not mean that one gene acts on the other.

TPSD1 is affected by CGP 52608 [PMID 28238834]; benzo[a]pyrene [PMID 27901495]; bisphenol A [PMID 31601247]; ethylparaben [PMID 37690743]; paracetamol [PMID 26690555]; valproic acid [PMID 29154799].
TPSD1 is in a complex with RORA.